Pathway figure: Optimal Carotenoid biosynthesis Pathway
Paper: Incorporation of enzyme concentrations into FBA and identification of optimal metabolic pathways. Rajat K De, et al. BMC Syst Biol. 2008;2:65-65. PMC2533768, F4
Automatic matches of the figure's words to Homo sapiens gene names (unchecked): CISH

Caption: Optimal Carotenoid biosynthesis Pathway. The bold (black) arrows represent the optimal pathway obtained by the present method and the bold (white) arrows represent that found by the extreme pathway analysis.
